A compound

Properties:
  Formula: C12H11N
  Exact mass: 169.0891
  Mol weight: 169.22

This compound is Diphenylamine.
KEGG compound C11016
Also called: N,N-Diphenylamine

Cross-references:
  CAS: 122-39-4
  PubChem: 13199
  ChEBI: 4640
  NIKKAJI: J2.493G
